# CTDSP1 (CTD small phosphatase 1)

Organism: Homo sapiens
Source: PhosphoSitePlus regulatory sites

Modified sites with a known effect (1):
- S245 phosphorylation: LPFFEQLsRVDDVYS | domain NIF | function: enzymatic activity, inhibited | process: cell growth, inhibited | PMID 25893300

Protein type: EC 3.1.3.16; PHOSPHATASE; Protein phosphatase, Ser/Thr (non-receptor)
UniProt: Q9GZU7
